Ortholog: membrane-bound negative regulator
KEGG ortholog K26991
Symbol: yvrL

Functional classification
- KEGG Orthology (KO) > Brite Hierarchies > Protein families: genetic information processing > Transcription factors
- Transcription factors > Prokaryotic type > Other transcription factors > Others

Genes in model organisms
- Bacillus subtilis subsp. subtilis 168: yvrL

References
- MacLellan SR et al. The YvrI alternative sigma factor is essential for acid stress induction of oxalate decarboxylase in Bacillus subtilis. J Bacteriol 191:931-9 (2009) PMID:19047353
